Organism: Roseiflexus castenholzii (strain DSM 13941 / HLO8)

Sub-pathway: D-glyceraldehyde 3-phosphate and glycerone phosphate from D-glucose
Step 2 of 4: Glucose-6-phosphate isomerase, gene pgi (Rcas_0710), UniProt A7NH85, EC 5.3.1.9
  alpha-D-glucose 6-phosphate = beta-D-fructose 6-phosphate [RHEA:11816]
  Location: Cytoplasm
  Evidence for the pathway: by sequence model

Sub-pathway: D-glyceraldehyde 3-phosphate from glycerone phosphate
Step 1 of 1: Triosephosphate isomerase, gene tpiA (Rcas_0991), UniProt A7NI03, EC 5.3.1.1
  D-glyceraldehyde 3-phosphate = dihydroxyacetone phosphate [RHEA:18585]
  Location: Cytoplasm
  Function: Involved in the gluconeogenesis. Catalyzes stereospecifically the conversion of dihydroxyacetone phosphate (DHAP) to D-glyceraldehyde-3-phosphate (G3P).
  Evidence for the pathway: by sequence model

Sub-pathway: pyruvate from D-glyceraldehyde 3-phosphate
Step 2 of 5: Phosphoglycerate kinase, gene pgk (Rcas_2070), UniProt A7NKY6, EC 2.7.2.3
  (2R)-3-phosphoglycerate + ATP = (2R)-3-phospho-glyceroyl phosphate + ADP [RHEA:14801]
  Location: Cytoplasm
  Evidence for the pathway: by sequence model
Step 4 of 5: Enolase, gene eno (Rcas_0074), UniProt A7NFI9, EC 4.2.1.11
  (2R)-2-phosphoglycerate = phosphoenolpyruvate + H2O [RHEA:10164]
  Cofactors: Mg(2+)
  Location: Cytoplasm. Secreted. Cell surface
  Evidence for the pathway: by sequence model

Pathway: glycolysis (carbohydrate degradation) in Roseiflexus castenholzii (strain DSM 13941 / HLO8).
